3-pentadecylphenol
Homo sapiens, Comparative Toxicogenomics Database, MeSH C538777

Interactions in context:
- 3-pentadecylphenol binds to and results in increased activity of NR1I3 protein alternative form (PMID 20869355)
- PK 11195 results in decreased susceptibility to [3-pentadecylphenol binds to and results in increased activity of NR1I3 protein alternative form] (PMID 20869355)
